PLCG1 (Homo sapiens): relations recorded in INOH
Pathway Commons derived these pairs by rule from the database's reactions. Any PMIDs belong to those reactions, and may not test the pair. Where INOH names a whole class, such as kinases, every member is listed, tested or not.

PLCG1 has its phosphorylation controlled by ITK [PMID 8657103, 9233604, 9647226, 10586033, 11048639, 11752630 and 93 more].